Pathway figure: Proposed model of the regulatory pathway by which the SOS response promotes SCCmec transfer
Paper: Antibiotics trigger initiation of SCCmec transfer by inducing SOS responses. Pilong Liu, et al. Nucleic Acids Res. 2017 Apr 20;45(7):3944-3952. PMC5397144, F7

Caption: Proposed model of the regulatory pathway by which the SOS response promotes SCCmec transfer. Intermediary molecules involved in SOS induction are shown. The mechanism by which SCCmec transfers among staphylococci remains elusive.
